kelch-like protein 30
KEGG ortholog K10466
Symbol: KLHL30

Genes in model organisms:
  Homo sapiens (human): KLHL30
  Mus musculus (house mouse): Klhl30
  Rattus norvegicus (rat): Klhl30
